Organisms with evidence: Homo sapiens, Saccharomyces cerevisiae, Arabidopsis thaliana
Source: PlantCyc 17.0

Steps:
1. a CDP-diacylglycerol + myo-inositol => a 1-phosphatidyl-1D-myo-inositol + CMP + H+ (EC 2.7.8.11)
   enzyme: CDP-diacylglycerol:myo-inositol phosphatidyltransferase [Arabidopsis thaliana], gene not recorded (protein phosphatidylinositol synthase); evidence: PMID 10411624. Note: The Arabidopsis gene was expressed in E.coli and the enzyme activity was detected subsequently.

This is the pathway phosphatidylinositol biosynthesis II (eukaryotes)

Identifier: PWY-7625
Pathway class: Phosphatidylinositol Biosynthesis
Linked pathways: a CDP-diacylglycerol -> CDP-diacylglycerol Biosynthesis; myo-inositol -> myo-inositol biosynthesis
Expected taxonomic range: Eukaryota
References: PMID 9407135, 20798167

Summary:
L-1-phosphatidylinositols (PI) are glycerophospholipids that serve as a a minor component in the cytosolic side of eukaryotic cell membranes. Phosphatidylinositol lipids are known as inositides or phosphoinositides. The most common fatty acids of mammalian phosphatidylinositols are stearate in the sn-1 position and arachidonate in the sn-2 position. In eukaryotes PI is synthsized from myo-inositol and a CDP-diacylglycerol in a single step, catalyzed by the enzyme phosphatidylinositol synthase. Bacteria do not possess this enzyme. Instead, they use two enzymes - phosphatidylinositol phosphate synthase, which uses 1D-myo-inositol 3-monophosphate rather than myo-inositol as a substrate, and a phosphatase (see phosphatidylinositol biosynthesis I (bacteria)) [PMID 20798167].
